Pathway: methylglyoxal degradation
Organism: Actinobacillus pleuropneumoniae serotype 3 (strain JL03)

Class: Secondary metabolite metabolism

Sub-pathway: (R)-lactate from methylglyoxal
Step 2 of 2: Hydroxyacylglutathione hydrolase, gene gloB (APJL_0439), UniProt B0BTR9, EC 3.1.2.6
  an S-(2-hydroxyacyl)glutathione + H2O = a 2-hydroxy carboxylate + glutathione + H(+) [RHEA:21864]
  Cofactors: Zn(2+)
  Evidence for the pathway: by sequence model
